Pathway figure: Advances in the Study of Non-Coding RNA in the Signaling Pathway of Pulmonary Fibrosis
Paper: Advances in the Study of Non-Coding RNA in the Signaling Pathway of Pulmonary Fibrosis. Dengyun Pan, et al. Int J Gen Med. 2024;17:1419-1431. PMC11016256, F1
Text mining of the figure suggests these Homo sapiens genes: HMGA2, SIX1, TGFBI, SMAD7, SMAD2, SMAD3, SMAD4

Caption: Targets of some miRNAs in the TGF-β/Smad signaling pathway. There are three main points in this diagram: (1) TGF-β ligands bind to heterodimeric complexes of type II and type I receptors, phosphorylating type II receptors and activating type I receptors. (2) Activated type I receptors phosphorylate Smad2 and Smad3. (3) Smad2/3 dimer forms a trimeric complex with Smad4 and translocates to the nucleus to regulate the transcription of target genes positively or negatively. (4) The targets of action of some miRNAs are also labeled in the figure, where red indicates pro-fibrotic miRNAs and blue ones indicate miRNAs that inhibit fibrosis.
